Pathway figure: Proposed biosynthetic pathway of the zhu PKS from Streptomcyes sp
Paper: STRUCTURAL AND BIOCHEMICAL CHARACTERIZATION OF ZHUI AROMATASE/CYCLASE FROM THE R1128 POLYKETIDE PATHWAY. Brian D. Ames, et al. Biochemistry. ;50(39):8392-8406. PMC3189504, F1

Caption: Proposed biosynthetic pathway of the zhu PKS from Streptomcyes sp. R1128.
